RHEA:46228: apo-[peptidyl-carrier protein] + CoA = holo-[peptidyl-carrier protein] + adenosine 3',5'-bisphosphate + H(+)

Left side:
- apo-[peptidyl-carrier protein]: GENERIC:11479; reactive part L-serine residue (CHEBI:29999)
- CoA [coenzyme A(4−)]: CHEBI:57287; formula C21H32N7O16P3S, charge -4; SMILES CC(C)(COP(=O)([O-])OP(=O)([O-])OC[C@H]1O[C@@H](n2cnc3c(N)ncnc32)[C@H](O)[C@@H]1OP(=O)([O-])[O-])[C@@H](O)C(=O)NCCC(=O)NCCS
Right side:
- holo-[peptidyl-carrier protein]: GENERIC:11480; reactive part O-(pantetheine-4'-phosphoryl)-L-serine residue (CHEBI:64479)
- adenosine 3',5'-bisphosphate [adenosine 3',5'-bismonophosphate(4−)]: CHEBI:58343; formula C10H11N5O10P2, charge -4; SMILES Nc1ncnc2c1ncn2[C@@H]1O[C@H](COP(=O)([O-])[O-])[C@@H](OP(=O)([O-])[O-])[C@H]1O
- H(+) [hydron]: CHEBI:15378; formula H, charge 1; SMILES [H+]
Reaction SMILES (left to right): *N[C@@H](CO)C(*)=O.CC(C)(COP(=O)([O-])OP(=O)([O-])OC[C@H]1O[C@@H](N2C=NC3=C2N=CN=C3N)[C@H](O)[C@@H]1OP(=O)([O-])[O-])[C@@H](O)C(=O)NCCC(=O)NCCS>>*N[C@@H](COP(=O)([O-])OCC(C)(C)[C@@H](O)C(=O)NCCC(=O)NCCS)C(*)=O.NC1=NC=NC2=C1N=CN2[C@@H]1O[C@H](COP(=O)([O-])[O-])[C@@H](OP(=O)([O-])[O-])[C@H]1O.[H+]
Status: approved, chemically balanced.
Cross-references: EcoCyc RXN-15889; MetaCyc RXN-15889

Enzymes curated in Swiss-Prot (11 proteins, 10 organisms):
- Escherichia coli (strain K12): entD, Enterobactin synthase component D (P19925; experimental; PMID:9214294, PMID:9485415)
- Aneurinibacillus migulanus (Bacillus migulanus): gsp, 4'-phosphopantetheinyl transferase gsp (P40683)
- Bacillus pumilus (Bacillus mesentericus): psf-1, 4'-phosphopantetheinyl transferase psf-1 (P55810)
- Bacillus subtilis: lpa-14, 4'-phosphopantetheinyl transferase (P39144); ffp, 4'-phosphopantetheinyl transferase ffp (Q9F4F7)
- Escherichia coli O157:H7: entD, Enterobactin synthase component D (P0A3B9; by similarity)
- Nostoc sp. (strain PCC 7120 / SAG 25.82 / UTEX 2576): hetI, 4'-phosphopantetheinyl transferase HetI (P37695)
- Salmonella austin: entD, Enterobactin synthase component D (Q53636; by similarity)
- Salmonella typhi: entD, Enterobactin synthase component D (Q8Z8L9; by similarity)
- Salmonella typhimurium (strain LT2 / SGSC1412 / ATCC 700720): entD, Enterobactin synthase component D (Q56064; by similarity)
- Shigella flexneri: entD, Enterobactin synthase component D (P0A3C0; by similarity)

Literature: PMID:9214294, PMID:8939709, PMID:24292120, PMID:9485415
